geranyl β-primeveroside biosynthesis

Organisms with evidence: Camellia sinensis
Source: PlantCyc 17.0

Reaction steps:
1. geraniol + UDP-α-D-glucose => geranyl β-D-glucopyranoside + UDP + H+ (EC 2.4.1; RXN-16939)
   enzyme: geraniol glucosyltransferase [Camellia sinensis], encoded by 85K11; evidence: PMID 25922059. Note: A glucosyltransferase coexpression analysis utilizing Arabidopsis thaliana genes involved in monoterpene biosynthesis revealed one gene, i.e. UGT85A3 which was shown to catalyze the glucosylation of monoterpene- and aliphatic alcohols. The gene UGT85A3 was utilized as a probe to screen the cDNA library generated from leaves, stem and roots of Camellia sinensis which led to the identification of an orthologous gene in this plant. The identified gene (UGT85K11) was cloned, expressed in E. coli, partially purified and subjected to biochemical assays to elucidate on the in vitro activity of the enzyme. It could be demonstrated that the UGT85K11 encoded glucosyltransferase preferentially glucosylated geraniol yielding geranyl β-D-glucopyranoside but also exhibited a broader substrate specificity towards other sugar acceptors with UDP-α-D-glucose as the most efficient sugar donor. Expression patterns of UGT85K11 in primarily young leaves, where also the final product of the pathway geranyl 6-O-β-D-xylopyranosyl-β-D-glucopyranoside accumulates, indicate an involvement in the chemical defense against pathogens in this susceptible young organ.
2. geranyl β-D-glucopyranoside + UDP-α-D-xylose => geranyl β-primeveroside + UDP + H+ (EC 2.4.1; RXN-16940)
   enzyme: geraniol glucoside 6'-O-xylosyltransferase [Camellia sinensis], encoded by 94P1; evidence: PMID 25922059. Note: To identify the responsible xylosyltransferase forming geranyl 6-O-β-D-xylopyranosyl-β-D-glucopyranoside from geranyl β-D-glucopyranoside in Camilla sinensis the purification of the enzyme was carried out testing xylosylation activity with geranyl β-D-glucopyranoside after each purification step. The protein was purified, sequenced and the respective gene (UGT94P1) cloned, expressed in E. coli, partially purified and subjected to biochemical assays to elucidate on the in vitro activity of the enzyme. It could be demonstrated that the UGT94P1 encoded geraniol glucoside 6'-O-xylosyltransferase glycosylated geranyl β-D-glucopyranoside yielding geranyl 6-O-β-D-xylopyranosyl-β-D-glucopyranoside with high specificity and also only accepted UDP-α-D-xylose as sugar donor. Homology modelling indicated a special L-isoleucine residue (Ile-141) as a strong candidate for the specificity towards UDP-α-D-xylose which was confirmed by site-directed mutagenesis of the enzyme. Replacing Ile-141 with another amino acid residue resulted in the loss of specificity for UDP-α-D-xylose and increased the specificity for UDP-α-D-glucose indicating that UGT94P1 may have been evolved from a glucosyltransferase after acquiring the critical Ile-141. Expression patterns of UGT94P1 in primarily young leaves, where also the final product of the pathway geranyl 6-O-β-D-xylopyranosyl-β-D-glucopyranoside accumulates, indicate an involvement in the chemical defense against pathogens in this susceptible young organ.

Genes (2): 85K11, 94P1

Identifier: PWY-7697
Pathway class: Aroma Compound Biosynthesis; Monoterpenoid Biosynthesis
Linked pathways: geraniol -> geraniol and geranial biosynthesis; geranyl β-primeveroside -> tea aroma glycosidic precursor bioactivation
Expected taxonomic range: Theaceae
References: PMID 19246460, 1614995, 9447270, 11087494, 11308343, 7763947, 7522061, 7765491, 25922059

Summary:
Volatile organic compounds (VOCs) have been recognized as important metabolites involved in the chemical warfare of plants against pathogenic organisms and herbivores. VOCs represent transmitters of biological signals to communicate within the ecosystem of plants to trigger responses from predators of such pests [PMID 19246460]. In addition, VOCs also have considerable value in commercial products, for instance tea, by influencing the aroma of this beverage. Tea belongs to the most consumed beverages worldwide and the sup-tropical plant Camellia sinensis constitutes the source for all non-herbal teas which are differentiated in dependence of fermentation processes into black, green and oolong tea [PMID 1614995, 9447270]. However, important tea plant VOCs such as geraniol and others are stored as glycosidic compounds such as acuminoside and β-vicianoside [PMID 11087494, 11308343] or β-primeverosides [PMID 7763947, 7522061, 7765491] (this pathway) which need to be cleaved by e.g. β-primeverosidases to be released as respective volatiles (see tea aroma glycosidic precursor bioactivation). β-Primeverosides (β-D-xylopyranosyl-β-D-glucopyranoside) are the most prevalent aroma diglycoside storage forms found in Camellia sinensis. Their biosyntheses are elusive and have only been partially elucidated. The pathway for the biosynthesis of geranyl 6-O-β-D-xylopyranosyl-β-D-glucopyranoside has been established by utilizing a glucosyltransferase coexpression analysis carried out in Arabidopsis thaliana which identified a glucosyltransferase (UGT85A3) able to catalyze the glucosylation of monoterpene- and aliphatic alcohols. The gene UGT85A3 was used as probe for screening of a cDNA library generated from leaves, stem and roots of Camellia sinensis which led to the identification of an orthologous gene in this plant [PMID 25922059]. The identified gene (85K11) was cloned and expressed in E. coli to reveal the in vitro activity of the enzyme. It could be demonstrated that the 85K11 encoded glucosyltransferase preferentially glucosylated geraniol yielding geranyl β-D-glucopyranoside with UDP-α-D-glucose as the most efficient sugar donor. The more pathway-specific glycosyltransferase however, was the xylosyltransferase involved in the Camilla sinensis β-primeveroside pathway. The heterologously expressed and purified enzyme encoded by 94P1 xylosylated in vitro with high specificity geranyl β-D-glucopyranoside yielding geranyl 6-O-β-D-xylopyranosyl-β-D-glucopyranoside and only accepted UDP-α-D-xylose as sugar donor. Homology modelling indicated one special amino acid residue (Ile-114) which solely was responsible for the specificity of the geraniol glucoside 6'-O-xylosyltransferase. This was confirmed by site-directed mutagenesis which led to the loss of specificity for UDP-α-D-xylose favoring UDP-α-D-glucose instead, which indicated that 94P1 may have been evolved from a glucosyltransferase after acquiring the critical Ile-141. The expression pattern for both the geraniol glucosyltransferase (85K11) and the geraniol glucoside 6'-O-xylosyltransferase (94P1) coincided with the accumulation pattern of geranyl 6-O-β-D-xylopyranosyl-β-D-glucopyranoside in primarily young leaves suggesting a possible involvement in the chemical defense against pathogens in this susceptible young organ [PMID 25922059].
